# CH 275
Type: peptide

Targets:
- SST1 receptor [Sstr1] (agonist, full agonist; pIC50 7.3; rat; PMID 9166718)
- SST1 receptor [SSTR1] (agonist, full agonist; pIC50 8.3-8.7; human; PMID 9600011)